EC 6.2.1.4, succinate---CoA ligase (GDP-forming) (SABIO-RK enzyme)
Other names: succinate:CoA ligase (GDP-forming); succinyl-CoA synthetase (GDP-forming); succinyl coenzyme A synthetase (guanosine diphosphate-forming); succinate thiokinase; succinic thiokinase; succinyl coenzyme A synthetase; succinate-phosphorylating enzyme; P-enzyme; SCS; G-STK; succinyl coenzyme A synthetase (GDP-forming); succinyl CoA synthetase; succinyl coenzyme A synthetase
Class: Ligases > Forming carbon-sulfur bonds > Acid--thiol ligases

Reactions measured:
- Coenzyme A + GTP + Succinate <-> Phosphate + GDP + Succinyl-CoA
- Coenzyme A + ITP + Succinate <-> Phosphate + IDP + Succinyl-CoA
- Coenzyme A + GTP + Itaconate <-> Phosphate + GDP + Itaconyl-CoA
- Coenzyme A + ITP + Itaconate <-> Phosphate + IDP + Itaconyl-CoA
- Phosphate + Succinyl-CoA + 8-Azaguanosine-5'-diphosphate <-> Coenzyme A + Succinate + 8-Azaguanosine-5'-triphosphate
- H2O + Succinyl-CoA <-> Coenzyme A + Succinate